Pathway figure: Genomic position of the FGFRL1, FGF8/17/18 and FGFR orthologues in several metazoan species
Paper: FGFRL1 is a neglected putative actor of the FGF signalling pathway present in all major metazoan phyla. Stephanie Bertrand, et al. BMC Evol Biol. 2009;9:226-226. PMC2754479, F4
Text mining of the figure suggests these Drosophila melanogaster genes: htl, btl, bnl, pyr, ths

Caption: Genomic position of the FGFRL1, FGF8/17/18 and FGFR orthologues in several metazoan species. Orthologous genes are schematized by boxes with the same colour. The position on the chromosomes or scaffolds is given according to the jgi , Genbank , and ensembl databases. Orthology for the Drosophila and nematode genes is given in parentheses. HTL: heartless, BTL: breathless, BNL: branchless, THS:thisbe, PYR: pyramus, EGL: EGg Laying defective.
